Crosstalk of organelles in Parkinson’s disease – MiT family transcription factors as central players in signaling pathways connecting mitochondria and lysosomes
Crosstalk of organelles in Parkinson’s disease – MiT family transcription factors as central players in signaling pathways connecting mitochondria and lysosomes. Martin Lang, et al. Mol Neurodegener. 2022;17:50. PMC9288732, F2

MiT pathway at the intersection between lysosomes and mitochondria in the context of PD-related genes. MiT transcription factors (MITF, TFE3, TFEB) are activated through the mTOR complex in concert with RagA/B, RagC/D and FLCN/FNIP actions in response to amino acid (AA) availability. Upon dephosphorylation and nuclear translocation, MiT proteins activate transcription of genes involved in lysosomal biogenesis and mitochondrial homeostasis, including PGC-1α and NRF2. Proteins marked in green are examples of proteins implicated in familial forms of PD or carry PD risk alleles that are primarily affecting mitochondria or lysosomal functions. Secondary effects of mutations in those genes impair multiple cellular organelles, including membrane homeostasis and cytoskeleton organization, which reflects on mitochondrial dynamics and autophagy. Metabolites, such as ATP and Ca2+ connect mitochondrial and lysosomal functions by indirectly affecting the activation of MiT members through AMPK and Calcineurin (CaN), respectively. Small molecule inhibitors affecting MiT activation are indicated with blunt arrows pointing towards their protein targets. This figure was created using elements from Servier Medical Art, which is licensed under a Creative Commons Attribution 3.0 Unported Generic License (https://creativecommons.org/licenses/by/3.0/)

Possible Homo sapiens genes, matched automatically to the figure's text: ATP6AP2, ATP13A2, MTOR, FLCN, PINK1, VPS35, LRRK2, PLA2G6, VPS13C
